Organism: Homo sapiens
Source: DEPOD

Protein substrates and sites (26):
- ARHGAP5 (Rho GTPase activating protein 5): (in vitro); PMID 15169898
- CD28 (CD28 molecule): (in vitro and in vivo); PMID 28280247
- EGFR (epidermal growth factor receptor): Tyr-1016 VDADEyLIPQQ (in vitro and in vivo); PMID 14560030, 12582165
- ERBB2 (erb-b2 receptor tyrosine kinase 2): (in vitro); PMID 28065597
- ERBB4 (erb-b2 receptor tyrosine kinase 4): Tyr-984 DPQRyLVIQG (in vitro); PMID 28065597
- GAB1 (GRB2 associated binding protein 1): Tyr-589, Tyr-627, Tyr-659 DSEENyVPMNP, DKQVEyLDLDL, DERVDyVVVDQ (in vitro and in vivo); PMID 12582165, 14701753, 11323411, 11453982
- GAB2 (GRB2 associated binding protein 2): Tyr-603 TGSVDyLALDF (in vitro); PMID 11812650, 10068651
- IRS1 (insulin receptor substrate 1): Tyr-895, Tyr-1172 KSPGEyVNIEF, EKSLNyIDLDL (in vitro); PMID 7515062, 7935386
- JAK2 (Janus kinase 2): Tyr-1007 PQDKEyYKVKE (in vivo); PMID 14522994
- KDR (kinase insert domain receptor): Tyr-951, Tyr-996, Tyr-1059 RQGKDyVGAIP, APEDLyKDFLT, YKDPDyVRKGD (in vitro); PMID 19706677
- LCK (LCK proto-oncogene, Src family tyrosine kinase): Tyr-394, Tyr-505 IEDNEyTAREG; ATEGQyQPQP- (in vitro); PMID 28280247
- MAP3K4 (mitogen-activated protein kinase kinase kinase 4): (in vitro and in vivo); PMID 15601262
- MPZL1 (myelin protein zero like 1): Tyr-241, Tyr-263 QGPVIyAQLDH, SESVVyADIRK (in vitro); PMID 9792637, 10681522
- PAG1 (phosphoprotein membrane anchor with glycosphingolipid microdomains 1): (in vivo); PMID 14967142
- PDCD1 (programmed cell death 1): (in vitro and in vivo); PMID 28280247
- PDGFRB (platelet derived growth factor receptor beta): Tyr-740, Tyr-751, Tyr-771 ESDGGyMDMSK, DESVDyVPMLD, IESSNyMAPYD (in vitro and in vivo); PMID 7545675
- PTK2B (protein tyrosine kinase 2 beta): (in vitro and in vivo); PMID 10880513
- PXN (paxillin): (in vitro); PMID 14665621
- SELE (selectin E): Tyr-603 ESDGSyQKPSY (in vitro); PMID 11602579
- SIRPA (signal regulatory protein alpha): (in vitro); PMID 8943344, 8910355
- SPRY1 (sprouty RTK signaling antagonist 1): (in vitro and in vivo); PMID 15031289
- SPRY2 (sprouty RTK signaling antagonist 2): (in vitro and in vivo); PMID 15031289
- SRC (SRC proto-oncogene, non-receptor tyrosine kinase): Tyr-424 IEDNEyTARQG (in vivo); PMID 18482983
- STAT1 (signal transducer and activator of transcription 1): Tyr-701, Ser-727 PKGTGyIKTEL, NLLPMsPEEFD (in vitro and in vivo); PMID 12270932, 18832710
- STAT5A (signal transducer and activator of transcription 5A): Tyr-694 KAVDGyVKPQI (in vitro); PMID 10617656
- STAT5B (signal transducer and activator of transcription 5B): Tyr-699 KAVDGyVKPQI (in vitro); PMID 10617656

Phosphatase: PTPN11 (protein tyrosine phosphatase non-receptor type 11)
